Transport reactions in Candidatus Midichloria mitochondrii (part 2 of 3)
Subsystem of Lesiczka2024 - Genome-scale Metabolic Model Midichloria mitochondrii (BioModels MODEL2404170001), a genome-scale metabolic model of Candidatus Midichloria mitochondrii. It holds 349 reactions and 62 genes.
The model assigns no subsystems; reactions are grouped by the KEGG pathway of their KEGG reaction, so a group may be only a fragment of its pathway.

125. Dodecanoate transport via proton symport
   Dodecanoate (n-C12:0) [periplasm] + H+ [periplasm] → Dodecanoate (n-C12:0) [cytosol] + H+ [cytosol]

126. Deoxyguanosine transport in via proton symport
   Deoxyguanosine [extracellular space] + H+ [extracellular space] → Deoxyguanosine [cytosol] + H+ [cytosol]
   Genes: Ir9_Mm_00850

127. DH23t
   2,3-Dihydroxybenzoate [cytosol] + H+ [cytosol] → 2,3-dihydroxybenzoate [extracellular space]

128. Diacetyl diffusion
   Diacetyl [cytosol] ⇌ Diacetyl [extracellular space]

129. Deoxyinosine transport in via proton symport
   Deoxyinosine [extracellular space] + H+ [extracellular space] → Deoxyinosine [cytosol] + H+ [cytosol]
   Genes: Ir9_Mm_00850

130. 5-Deoxy-D-ribose transport by diffusion
   5'-deoxyribose [cytosol] → 5'-deoxyribose [extracellular space]

131. Deoxyuridine transport in via proton symport
   Deoxyuridine [extracellular space] + H+ [extracellular space] → Deoxyuridine [cytosol] + H+ [cytosol]
   Genes: Ir9_Mm_00850

132. Ethanolamine transport via diffusion  extracellular
   Ethanolamine [extracellular space] ⇌ Ethanolamine [cytosol]

133. Ethanol transport via diffusion (extracellular to periplasm)
   Ethanol [extracellular space] ⇌ Ethanol [periplasm]
   Genes: Ir9_Mm_00902

134. Fatty-acid-CoA ligase (tetradecenoate transport via vectoral Co-A coupling)
   ATP [cytosol] + CoA [cytosol] + H+ [periplasm] + Tetradecenoate (n-C14:1) [periplasm] → AMP [cytosol] + H+ [cytosol] + Diphosphate [cytosol] + Tetradecenoyl-CoA (n-C14:1CoA) [cytosol]

135. Fatty-acid-CoA ligase (hexadecanoate transport via vectoral Co-A coupling)
   ATP [cytosol] + CoA [cytosol] + H+ [periplasm] + Hexadecanoate (n-C16:0) [periplasm] → AMP [cytosol] + H+ [cytosol] + Palmitoyl-CoA (n-C16:0CoA) [cytosol] + Diphosphate [cytosol]

136. Fatty-acid-CoA ligase (hexadecenoate transport via vectoral Co-A coupling)
   ATP [cytosol] + CoA [cytosol] + H+ [periplasm] + Hexadecenoate (n-C16:1) [periplasm] → AMP [cytosol] + H+ [cytosol] + Hexadecenoyl-CoA (n-C16:1CoA) [cytosol] + Diphosphate [cytosol]

137. Iron (II) transport via ABC system
   ATP [cytosol] + Fe2+ [extracellular space] + H2O [cytosol] → ADP [cytosol] + Fe2+ [cytosol] + H+ [cytosol] + Phosphate [cytosol]
   Genes: Ir9_Mm_00234 or Ir9_Mm_00722 or Ir9_Mm_00809

138. Iron  II  transport
   Fe2+ [extracellular space] → Fe2+ [cytosol]
   Genes: Ir9_Mm_00671 or Ir9_Mm_00722 or Ir9_Mm_00809

139. Ferric-dicitrate transport via ton system (extracellular)
   Fe(III)dicitrate [extracellular space] + H+ [periplasm] → Fe(III)dicitrate [periplasm] + H+ [cytosol]
   Genes: Ir9_Mm_00865 and Ir9_Mm_00866

140. Iron transport from ferric dicitrate via ABC system  periplasm
   ATP [cytosol] + Fe(III)dicitrate [periplasm] + H2O [cytosol] → ADP [cytosol] + Fe(III)dicitrate [cytosol] + H+ [cytosol] + Phosphate [cytosol]

141. Ferrypioverdine  Pputida specific  Ton dependent transport
   Ferrypyoverdine P putida KT2440 specific [extracellular space] + H+ [periplasm] → Ferrypyoverdine P putida KT2440 specific [periplasm] + H+ [cytosol]
   Genes: Ir9_Mm_00865 and Ir9_Mm_00866

142. Iron (III) transport via diffusion (extracellular to periplasm)
   Iron (Fe3+) [extracellular space] ⇌ Iron (Fe3+) [periplasm]
   Genes: Ir9_Mm_00902

143. Iron (III) transport via ABC system (GTP) (periplasm)
   Iron (Fe3+) [periplasm] + GTP [cytosol] + H2O [cytosol] → Iron (Fe3+) [cytosol] + GDP [cytosol] + H+ [cytosol] + Phosphate [cytosol]
   Genes: Ir9_Mm_00671

144. Enterochelin transport2 via ABC system periplasm
   ATP [cytosol] + Enterochelin [cytosol] + H2O [cytosol] → ADP [cytosol] + Enterochelin [periplasm] + H+ [cytosol] + Phosphate [cytosol]
   Genes: Ir9_Mm_00523

145. Enterochelin transport (secretion periplasm)
   Enterochelin [periplasm] + H+ [periplasm] → Enterochelin [extracellular space] + H+ [cytosol]
   Genes: Ir9_Mm_00250

146. Fe-enterobactin transport via ton system (extracellular)
   Fe-enterobactin [extracellular space] + H+ [periplasm] → Fe-enterobactin [periplasm] + H+ [cytosol]
   Genes: Ir9_Mm_00865 and Ir9_Mm_00866

147. Fe-enterobactin transport via ABC system (periplasm), EC 3.6.3.34
   ATP [cytosol] + Fe-enterobactin [periplasm] + H2O [cytosol] → ADP [cytosol] + Fe-enterobactin [cytosol] + H+ [cytosol] + Phosphate [cytosol]

148. Formate transport via diffusion (extracellular to periplasm)
   Formate [extracellular space] ⇌ Formate [periplasm]
   Genes: Ir9_Mm_00902

149. Oxalate:Formate antiporter (periplasm)
   Formate [cytosol] + Oxalate [periplasm] ⇌ Formate [periplasm] + Oxalate [cytosol]

150. Fumarate transport via diffusion in (periplasm)
   Fumarate [periplasm] ⇌ Fumarate [cytosol]

151. Fumarate transport via proton symport (2 H) (periplasm)
   Fumarate [periplasm] + 2 H+ [periplasm] → Fumarate [cytosol] + 2 H+ [cytosol]
   Genes: Ir9_Mm_01053

152. Fumarate reversible transport via symport
   Fumarate [extracellular space] + H+ [extracellular space] → Fumarate [cytosol] + H+ [cytosol]
   Genes: Ir9_Mm_00064 or Ir9_Mm_01053

153. Glycero-3-phosphoethanolamine transport via diffusion (extracellular to periplasm)
   Sn-Glycero-3-phosphoethanolamine [extracellular space] ⇌ Sn-Glycero-3-phosphoethanolamine [periplasm]

154. D-Galacturonate transport (transport mechanism unknown - evidence from biolog data)
   D-Galacturonate [extracellular space] ⇌ D-Galacturonate [cytosol]

155. D-galacturonate transport via proton symport, reversible
   D-Galacturonate [extracellular space] + H+ [extracellular space] → D-Galacturonate [cytosol] + H+ [cytosol]
   Genes: Ir9_Mm_01253

156. Glycoaldehydye reversible transport
   Glycolaldehyde [extracellular space] ⇌ Glycolaldehyde [cytosol]

157. D-glucuronate transport via proton symport, reversible
   D-Glucuronate [extracellular space] + H+ [extracellular space] → D-Glucuronate [cytosol] + H+ [cytosol]
   Genes: Ir9_Mm_01253

158. L-glutamine transport via ABC system, EC 3.6.3.21
   ATP [cytosol] + L-Glutamine [extracellular space] + H2O [cytosol] → ADP [cytosol] + L-Glutamine [cytosol] + H+ [cytosol] + Phosphate [cytosol]
   Genes: Ir9_Mm_00841

159. 4-aminobutyrate/glutamate antiport
   4-Aminobutanoate [cytosol] + L-Glutamate [extracellular space] ⇌ 4-Aminobutanoate [extracellular space] + L-Glutamate [cytosol]

160. L-glutamate transport via ABC system, EC 3.6.3.21
   ATP [cytosol] + L-Glutamate [extracellular space] + H2O [cytosol] → ADP [cytosol] + L-Glutamate [cytosol] + H+ [cytosol] + Phosphate [cytosol]
   Genes: Ir9_Mm_00841 or Ir9_Mm_01096

161. L glutamate transport via proton symport  reversible
   L-Glutamate [extracellular space] + H+ [extracellular space] → L-Glutamate [cytosol] + H+ [cytosol]
   Genes: Ir9_Mm_00833

162. Na+/glutamate symport
   L-Glutamate [extracellular space] + Sodium [extracellular space] → L-Glutamate [cytosol] + Sodium [cytosol]
   Genes: Ir9_Mm_00833

163. L-glutamate transport via diffusion (extracellular to periplasm)
   L-Glutamate [extracellular space] ⇌ L-Glutamate [periplasm]

164. L-glutamate transport via ABC system (periplasm), EC 3.6.3.21
   ATP [cytosol] + L-Glutamate [periplasm] + H2O [cytosol] → ADP [cytosol] + L-Glutamate [cytosol] + H+ [cytosol] + Phosphate [cytosol]
   Genes: Ir9_Mm_00841

165. L-glutamate transport via proton symport, reversible (periplasm)
   L-Glutamate [periplasm] + H+ [periplasm] → L-Glutamate [cytosol] + H+ [cytosol]
   Genes: Ir9_Mm_00414 or Ir9_Mm_01053

166. Glycine betaine transport via ABC system
   ATP [cytosol] + Glycine betaine [extracellular space] + H2O [cytosol] → ADP [cytosol] + Glycine betaine [cytosol] + H+ [cytosol] + Phosphate [cytosol]
   Genes: Ir9_Mm_01096

167. Glycine betaine transport via proton antiport (periplasm)
   Glycine betaine [cytosol] + H+ [periplasm] → Glycine betaine [periplasm] + H+ [cytosol]
   Genes: Ir9_Mm_00604

168. Glycine betaine transport via proton symport (periplasm)
   Glycine betaine [periplasm] + H+ [periplasm] → Glycine betaine [cytosol] + H+ [cytosol]
   Genes: Ir9_Mm_00265

169. Glycine betaine transport via diffusion (extracellular to periplasm)
   Glycine betaine [extracellular space] ⇌ Glycine betaine [periplasm]

170. Sn-Glycerol 3-phosphate transport via ABC system (periplasm), EC 3.6.3.20
   ATP [cytosol] + Glycerol 3-phosphate [periplasm] + H2O [cytosol] → ADP [cytosol] + Glycerol 3-phosphate [cytosol] + H+ [cytosol] + Phosphate [cytosol]

171. Glycerol-3-phosphate : phosphate antiporter
   Glycerol 3-phosphate [extracellular space] + Phosphate [cytosol] → Glycerol 3-phosphate [cytosol] + Phosphate [extracellular space]

172. Glycerol-3-phosphate : phosphate antiporter (periplasm)
   Glycerol 3-phosphate [periplasm] + Phosphate [cytosol] → Glycerol 3-phosphate [cytosol] + Phosphate [periplasm]

173. Glycerol transport via diffusion (extracellular to periplasm)
   Glycerol [extracellular space] ⇌ Glycerol [periplasm]
   Genes: Ir9_Mm_00902

174. L Glycinylglutamine transport via diffusion  extracellular to periplasm
   L glycinylglutamine [extracellular space] ⇌ L glycinylglutamine [periplasm]

175. L Glycinylglutamine  Gly Gln  transport via ABC system  periplasm
   ATP [cytosol] + L glycinylglutamine [periplasm] + H2O [cytosol] → ADP [cytosol] + L glycinylglutamine [cytosol] + H+ [cytosol] + Phosphate [cytosol]

176. L Histidinylglycine transport via diffusion  extracellular to periplasm
   L glycinylglutamate [extracellular space] ⇌ L glycinylglutamate [periplasm]

177. L Glycinylglutamate  Gly Glu  transport via ABC system  periplasm
   ATP [cytosol] + L glycinylglutamate [periplasm] + H2O [cytosol] → ADP [cytosol] + L glycinylglutamate [cytosol] + H+ [cytosol] + Phosphate [cytosol]

178. L Glycinylmethionine transport via diffusion  extracellular to periplasm
   L Glycinylmethionine [extracellular space] ⇌ L Glycinylmethionine [periplasm]

179. L Glycinylmethionine  Gly Met  transport via ABC system  periplasm
   ATP [cytosol] + L Glycinylmethionine [periplasm] + H2O [cytosol] → ADP [cytosol] + L Glycinylmethionine [cytosol] + H+ [cytosol] + Phosphate [cytosol]

180. L GlyPhe transport via diffusion  extracellular to periplasm
   Glycylphenylalanine [extracellular space] ⇌ Glycylphenylalanine [periplasm]

181. L Glycinilphenylalanin  Gly Phe  transport via ABC system  periplasm
   ATP [cytosol] + Glycylphenylalanine [periplasm] + H2O [cytosol] → ADP [cytosol] + Glycylphenylalanine [cytosol] + H+ [cytosol] + Phosphate [cytosol]

182. L Glycinylserine transport via diffusion  extracellular to periplasm
   L glycinylserine [extracellular space] ⇌ L glycinylserine [periplasm]

183. L Glycinylserine  Gly Ser  transport via ABC system  periplasm
   ATP [cytosol] + L glycinylserine [periplasm] + H2O [cytosol] → ADP [cytosol] + L glycinylserine [cytosol] + H+ [cytosol] + Phosphate [cytosol]

184. Glycine transport via ABC system
   ATP [cytosol] + Glycine [extracellular space] + H2O [cytosol] → ADP [cytosol] + Glycine [cytosol] + H+ [cytosol] + Phosphate [cytosol]
   Genes: Ir9_Mm_00841

185. Glycine transport via sodium symport
   Glycine [extracellular space] + Sodium [extracellular space] → Glycine [cytosol] + Sodium [cytosol]
   Genes: Ir9_Mm_00146

186. GMP transport inout via proton symport
   GMP [extracellular space] + H+ [extracellular space] → GMP [cytosol] + H+ [cytosol]

187. Guanine transport
   Guanine [extracellular space] ⇌ Guanine [cytosol]
   Genes: Ir9_Mm_00999

188. Guanine transport via diffusion (extracellular to periplasm)
   Guanine [extracellular space] ⇌ Guanine [periplasm]
   Genes: Ir9_Mm_00902

189. H2O transport via diffusion
   H2O [extracellular space] ⇌ H2O [cytosol]
   Genes: none (spontaneous)

190. H2O transport via diffusion (extracellular to periplasm)
   H2O [extracellular space] ⇌ H2O [periplasm]
   Genes: Ir9_Mm_00902 (can also be spontaneous)

191. H2O transport via diffusion (periplasm)
   H2O [periplasm] ⇌ H2O [cytosol]
   Genes: none (spontaneous)

192. H2s transport (diffusion)
   Hydrogen sulfide [cytosol] ⇌ Hydrogen sulfide [extracellular space]
   Genes: none (spontaneous)

193. H2s transport via diffusion (extracellular to periplasm)
   Hydrogen sulfide [extracellular space] ⇌ Hydrogen sulfide [periplasm]

194. H2s transport (periplasm)
   Hydrogen sulfide [cytosol] → Hydrogen sulfide [periplasm]
   Genes: none (spontaneous)

195. Hydrogen transport via diffusion (extracellular to periplasm)
   Hydrogen [extracellular space] ⇌ Hydrogen [periplasm]
   Genes: Ir9_Mm_00902

196. L Histidinylglycine transport via diffusion  extracellular to periplasm
   L histidinylglycine [extracellular space] ⇌ L histidinylglycine [periplasm]

197. L Histidinylglycine  His Gly  transport via ABC system  periplasm
   ATP [cytosol] + H2O [cytosol] + L histidinylglycine [periplasm] → ADP [cytosol] + H+ [cytosol] + L histidinylglycine [cytosol] + Phosphate [cytosol]

198. L Histidinylhistidine transport via diffusion  extracellular to periplasm
   L histidinylhistidine [extracellular space] ⇌ L histidinylhistidine [periplasm]

199. L Histidinylhistidine  His His  transport via ABC system  periplasm
   ATP [cytosol] + H2O [cytosol] + L histidinylhistidine [periplasm] → ADP [cytosol] + H+ [cytosol] + L histidinylhistidine [cytosol] + Phosphate [cytosol]

200. L-histidine transport via ABC system, EC 3.6.3.21
   ATP [cytosol] + H2O [cytosol] + L-Histidine [extracellular space] → ADP [cytosol] + H+ [cytosol] + L-Histidine [cytosol] + Phosphate [cytosol]
   Genes: Ir9_Mm_00841

201. Hypoxanthine transport via diffusion (extracellular to periplasm)
   Hypoxanthine [extracellular space] ⇌ Hypoxanthine [periplasm]
   Genes: Ir9_Mm_00902

202. Hypoxanthine transport (periplasm)
   Hypoxanthine [periplasm] ⇌ Hypoxanthine [cytosol]

203. Proton transport via diffusion (extracellular to periplasm)
   H+ [extracellular space] ⇌ H+ [periplasm]
   Genes: Ir9_Mm_00902

204. L-isoleucine transport via ABC system
   ATP [cytosol] + H2O [cytosol] + L-Isoleucine [extracellular space] → ADP [cytosol] + H+ [cytosol] + L-Isoleucine [cytosol] + Phosphate [cytosol]
   Genes: Ir9_Mm_00841

205. Myo-Inositol transport (transport mechanism unknown - evidence from biolog data)
   Myo-Inositol [extracellular space] ⇌ Myo-Inositol [cytosol]

206. Inosine transport in via proton symport
   H+ [extracellular space] + Inosine [extracellular space] → H+ [cytosol] + Inosine [cytosol]
   Genes: Ir9_Mm_00850

207. L-alanyl-L-glutamate transport via diffusion (extracellular to periplasm)
   L-alanine-L-glutamate [extracellular space] ⇌ L-alanine-L-glutamate [periplasm]

208. L-alanyl-L-glutamate transport in via proton symport (periplasm)
   L-alanine-L-glutamate [periplasm] + H+ [periplasm] → L-alanine-L-glutamate [cytosol] + H+ [cytosol]

209. Leucylleucine transport via diffusion  extracellular to periplasm
   Leucylleucine [extracellular space] ⇌ Leucylleucine [periplasm]

210. L leucylleucine  leuleu  transport via ABC system  periplasm
   ATP [cytosol] + H2O [cytosol] + Leucylleucine [periplasm] → ADP [cytosol] + H+ [cytosol] + Leucylleucine [cytosol] + Phosphate [cytosol]

211. L-leucine transport via ABC system
   ATP [cytosol] + H2O [cytosol] + L-Leucine [extracellular space] → ADP [cytosol] + H+ [cytosol] + L-Leucine [cytosol] + Phosphate [cytosol]
   Genes: Ir9_Mm_00841

212. L-leucine transport via diffusion (extracellular to periplasm)
   L-Leucine [extracellular space] ⇌ L-Leucine [periplasm]
   Genes: Ir9_Mm_00902

213. L-lysine transport via ABC system, EC 3.6.3.21
   ATP [cytosol] + H2O [cytosol] + L-Lysine [extracellular space] → ADP [cytosol] + H+ [cytosol] + L-Lysine [cytosol] + Phosphate [cytosol]
   Genes: Ir9_Mm_00841

214. L-lysine transport via diffusion (extracellular to periplasm)
   L-Lysine [extracellular space] ⇌ L-Lysine [periplasm]
   Genes: Ir9_Mm_00902

215. L-lysine transport via ABC system (periplasm), EC 3.6.3.21
   ATP [cytosol] + H2O [cytosol] + L-Lysine [periplasm] → ADP [cytosol] + H+ [cytosol] + L-Lysine [cytosol] + Phosphate [cytosol]
   Genes: Ir9_Mm_00841

216. D-Malate transport via diffusion (extracellular to periplasm)
   D-Malate [extracellular space] ⇌ D-Malate [periplasm]

217. D-Malate transport via proton symport (2 H) (periplasm)
   2 H+ [periplasm] + D-Malate [periplasm] → 2 H+ [cytosol] + D-Malate [cytosol]
   Genes: Ir9_Mm_01053

218. D-Malate transport (transport mechanism unknown - evidence from biolog data)
   D-Malate [extracellular space] ⇌ D-Malate [cytosol]

219. Cytosine transport in via diffusion
   5-Methylcytosine [extracellular space] ⇌ 5-Methylcytosine [periplasm]

220. Cytosine transport in via proton symport  periplasm
   5-Methylcytosine [periplasm] + H+ [periplasm] → 5-Methylcytosine [cytosol] + H+ [cytosol]

221. Methanol transport via diffusion (extracellular to periplasm)
   Methanol [extracellular space] ⇌ Methanol [periplasm]
   Genes: Ir9_Mm_00902 (can also be spontaneous)

222. Methanol reversible transport via diffusion (periplasm)
   Methanol [periplasm] ⇌ Methanol [cytosol]
   Genes: none (spontaneous)

223. D-methionine transport via ABC system
   ATP [cytosol] + H2O [cytosol] + D-Methionine [extracellular space] → ADP [cytosol] + H+ [cytosol] + D-Methionine [cytosol] + Phosphate [cytosol]
   Genes: Ir9_Mm_00903 or Ir9_Mm_01096

224. L-methionine transport via ABC system
   ATP [cytosol] + H2O [cytosol] + L-Methionine [extracellular space] → ADP [cytosol] + H+ [cytosol] + L-Methionine [cytosol] + Phosphate [cytosol]
   Genes: Ir9_Mm_00841 or Ir9_Mm_00903 or Ir9_Mm_01096

225. L-methionine transport via diffusion (extracellular to periplasm)
   L-Methionine [extracellular space] ⇌ L-Methionine [periplasm]

226. L-methionine transport via ABC system (periplasm)
   ATP [cytosol] + H2O [cytosol] + L-Methionine [periplasm] → ADP [cytosol] + H+ [cytosol] + L-Methionine [cytosol] + Phosphate [cytosol]
   Genes: Ir9_Mm_00037 or Ir9_Mm_00903

227. Magnesium (Mg+2) transport via diffusion (extracellular to periplasm)
   Magnesium [extracellular space] ⇌ Magnesium [periplasm]
   Genes: Ir9_Mm_00902

228. Magnesium (+2) transport in via diffusion
   Magnesium [periplasm] → Magnesium [cytosol]
   Genes: Ir9_Mm_00925

229. Magnesium transport in via proton symport (periplasm)
   H+ [periplasm] + Magnesium [periplasm] → H+ [cytosol] + Magnesium [cytosol]
   Genes: Ir9_Mm_00925

230. Manganese transport via ABC system, EC 3.6.3.35
   ATP [cytosol] + H2O [cytosol] + Manganese [extracellular space] → ADP [cytosol] + H+ [cytosol] + Manganese [cytosol] + Phosphate [cytosol]
   Genes: Ir9_Mm_00639

231. Murein polymerizing transglycosylase
   2 Undecaprenyl-diphospho-N-acetylmuramoyl-(N-acetylglucosamine)-L-ala-D-glu-meso-2,6-diaminopimeloyl-D-ala-D-ala [cytosol] → 2 H+ [cytosol] + Two linked disacharide pentapeptide murein units (uncrosslinked, middle of chain) [periplasm] + 2 Undecaprenyl diphosphate [cytosol]
   Genes: Ir9_Mm_00579 or Ir9_Mm_00681 or Ir9_Mm_00848 or Ir9_Mm_00908 or (Ir9_Mm_00537 and Ir9_Mm_00908) or (Ir9_Mm_00609 and Ir9_Mm_00908) or (Ir9_Mm_00537 and Ir9_Mm_00848 and Ir9_Mm_00908)

232. Murein polymerizing transglycosylase 2 (three linked units)
   Two linked disacharide pentapeptide murein units (uncrosslinked, middle of chain) [periplasm] + Undecaprenyl-diphospho-N-acetylmuramoyl-(N-acetylglucosamine)-L-ala-D-glu-meso-2,6-diaminopimeloyl-D-ala-D-ala [cytosol] → H+ [cytosol] + Three linked disacharide pentapeptide murein units (uncrosslinked, middle of chain) [periplasm] + Undecaprenyl diphosphate [cytosol]
   Genes: Ir9_Mm_00908 or (Ir9_Mm_00537 and Ir9_Mm_00908) or (Ir9_Mm_00609 and Ir9_Mm_00908) or (Ir9_Mm_00537 and Ir9_Mm_00848 and Ir9_Mm_00908)

233. NAabc
   ATP [cytosol] + H2O [cytosol] + Sodium [extracellular space] → ADP [cytosol] + H+ [cytosol] + Sodium [cytosol] + Phosphate [cytosol]
   Genes: Ir9_Mm_00340

234. Sodium proton antiporter (H:NA is 2) (periplasm)
   2 H+ [periplasm] + Sodium [cytosol] → 2 H+ [cytosol] + Sodium [periplasm]
   Genes: Ir9_Mm_00978

235. NAt6
   H+ [extracellular space] + Sodium [extracellular space] → H+ [cytosol] + Sodium [cytosol]
   Genes: Ir9_Mm_00085 or Ir9_Mm_00191

236. Sodium transport via diffusion (extracellular to periplasm)
   Sodium [extracellular space] ⇌ Sodium [periplasm]
   Genes: Ir9_Mm_00902

237. Ammonia transport via diffusion (extracellular to periplasm)
   Ammonium [extracellular space] ⇌ Ammonium [periplasm]
   Genes: Ir9_Mm_00902 (can also be spontaneous)

238. Ammonia reversible transport (periplasm)
   Ammonium [periplasm] ⇌ Ammonium [cytosol]
   Genes: none (spontaneous)

239. NMN permease
   NMN [extracellular space] → NMN [cytosol]

240. Nitrite transport via diffusion (extracellular to periplasm)
   Nitrite [extracellular space] ⇌ Nitrite [periplasm]
   Genes: Ir9_Mm_00902

241. Nitrate transport via diffusion (extracellular to periplasm)
   Nitrate [extracellular space] ⇌ Nitrate [periplasm]
   Genes: Ir9_Mm_00902

242. Nitrate transport in via nitrite antiport (periplasm)
   Nitrite [cytosol] + Nitrate [periplasm] → Nitrite [periplasm] + Nitrate [cytosol]

243. Oxygen transport via diffusion (extracellular to periplasm)
   O2 [extracellular space] ⇌ O2 [periplasm]
   Genes: none (spontaneous)

244. O2 transport via diffusion (periplasm)
   O2 [periplasm] ⇌ O2 [cytosol]
   Genes: none (spontaneous)

245. Octadecanoate transport via proton symport
   H+ [periplasm] + Octadecanoate (n-C18:0) [periplasm] → H+ [cytosol] + Octadecanoate (n-C18:0) [cytosol]
   Genes: Ir9_Mm_00824

246. Octadecenoate  n C181  transport in via uniport
   Octadecenoate (n-C18:1) [extracellular space] ⇌ Octadecenoate (n-C18:1) [cytosol]

247. Octadecenoate transport via proton symport
   H+ [periplasm] + Octadecenoate (n-C18:1) [periplasm] → H+ [cytosol] + Octadecenoate (n-C18:1) [cytosol]
   Genes: Ir9_Mm_00824

248. Orotate transport via diffusion (extracellular to periplasm)
   Orotate [extracellular space] ⇌ Orotate [periplasm]

249. Orotate transport via proton symport (2 H) (periplasm)
   2 H+ [periplasm] + Orotate [periplasm] → 2 H+ [cytosol] + Orotate [cytosol]
   Genes: Ir9_Mm_01053

250. Oxalate:Formate antiporter (extracellular to periplasm)
   Oxalate [extracellular space] ⇌ Oxalate [periplasm]
   Genes: Ir9_Mm_00902